Automatic matches of the figure's words to Homo sapiens gene names (unchecked): TIE1, SMARCA2

Caption: An overview of the regulation mechanisms of CIN-like TCP transcription factors during leaf development. The external stimuli and internal factors are summarized at the left column. The schematic diagram includes the regulation mechanisms of CIN-like TCPs at the transcriptional level, at the post-transcriptional level, and at the protein level. The arrows directly pointing on the double helix symbols indicate transcriptional regulations. The arrows pointing to the proteins indicate the regulations of protein stabilities or antagonistic functions. The proteins related with the “26S” symbols indicate protein degradation through the ubiquitin-26S proteasome pathway. The blue arrows represent the positive regulation, and the red arrows with dash-headed ends indicate the negative regulation. The green arrows and red dash-headed ends at the double-helix icons indicates the activation and repression of gene expression, respectively. All the unknown factors are indicated with question marks. R:FR, red light: far red light ratio; YUCs, YUCCAs; LOX2, LIPOXYGENASE 2; SAP11, SECRETED AY-WB PROTEIN 11; ARR16, ARABIDOPSIS RESPONSE REGULATOR 16; IAA3, INDOLE-3-ACETIC ACID INDUCIBLE 3; BRM, BRAHMA; TIE1, TCP INTERACTOR CONTAINING EAR MOTIF PROTEIN 1; TEAR1, TIE1-ASSOCIATED RING-TYPE E3 LIGASE 1.
Paper: The Regulation of CIN-like TCP Transcription Factors. Jingqiu Lan, et al. Int J Mol Sci. 2020 Jun;21(12):4498. PMC7349945, Figure 3
Pathway figure: Regulation mechanisms of CIN-like TCP transcription factors during leaf development
